Compound: 6-(Allylthio)purine
KEGG compound C15348

[Properties]
- Formula: C8H8N4S
- Exact mass: 192.047
- Mol weight: 192.2409

[Cross-references]
- PubChem: 17396345
- ChEBI: 79850
- NIKKAJI: J2.793.903A
